L-histidine biosynthesis in Azobacteroides pseudotrichonymphae genomovar. CFP2

Class: Amino-acid biosynthesis

Sub-pathway: L-histidine from 5-phospho-alpha-D-ribose 1-diphosphate
Step 1 of 9: ATP phosphoribosyltransferase, gene hisG (CFPG_030), UniProt B6YQ21, EC 2.4.2.17
  1-(5-phospho-beta-D-ribosyl)-ATP + diphosphate = 5-phospho-alpha-D-ribose 1-diphosphate + ATP [RHEA:18473]
  Cofactors: Mg(2+)
  Regulation: Feedback inhibited by histidine.
  Location: Cytoplasm
  Evidence for the pathway: by sequence model
Step 4 of 9: 1-(5-phosphoribosyl)-5-[(5-phosphoribosylamino)methylideneamino] imidazole-4-carboxamide isomerase, gene hisA (CFPG_038), UniProt B6YQ29, EC 5.3.1.16
  1-(5-phospho-beta-D-ribosyl)-5-[(5-phospho-beta-D-ribosylamino)methylideneamino]imidazole-4-carboxamide = 5-[(5-phospho-1-deoxy-D-ribulos-1-ylimino)methylamino]-1-(5-phospho-beta-D-ribosyl)imidazole-4-carboxamide [RHEA:15469]
  Location: Cytoplasm
  Evidence for the pathway: by sequence model
Step 5 of 9: Imidazole glycerol phosphate synthase subunit HisF, gene hisF (CFPG_039), UniProt B6YQ30, EC 4.3.2.10
  5-[(5-phospho-1-deoxy-D-ribulos-1-ylimino)methylamino]-1-(5-phospho-beta-D-ribosyl)imidazole-4-carboxamide + L-glutamine = D-erythro-1-(imidazol-4-yl)glycerol 3-phosphate + 5-amino-1-(5-phospho-beta-D-ribosyl)imidazole-4-carboxamide + L-glutamate + H(+) [RHEA:24793]
  Location: Cytoplasm
  Evidence for the pathway: by sequence model
